Lhb: innate immunity interactions
Curated in InnateDB. Organism: Mus musculus.

- Egr1 interacts with Lhb (physical association; Lhb dna). unspecified method, PMID 16530935; chromatin immunoprecipitation assay, gonadotrophic cell, PMID 17244763
- Egr1 interacts with Lhb (transcriptional regulation; Lhb dna). chromatin immunoprecipitation assay, gonadotrophic cell, PMID 20149866
- Egr1 physically interacts with Lhb (physical interaction; Lhb dna). chromatin immunoprecipitation assays, gonadotrophic cell, PMID 17244763
- Lhb physically interacts with Ctnnb1 (physical interaction; Lhb dna). chromatin immunoprecipitation assays, gonadotrophic cell, PMID 17244763
- Nr5a1 physically interacts with Lhb (physical interaction; Lhb dna). chromatin immunoprecipitation assays, gonadotrophic cell, PMID 17244763
- Sf1 interacts with Lhb (physical association; Lhb dna). chromatin immunoprecipitation assay, gonadotrophic cell, PMID 17244763